One subsystem of iEcDH1_1363, a genome-scale metabolic model of Escherichia coli DH1: 288 reactions and 7 genes (part 2 of 2).
The model file names no subsystems; reactions are grouped by the subsystem or pathway that their identifiers have in BiGG, VMH, KEGG or MetaCyc, so a group may be only a fragment of its pathway.

reaction | equation | compartment | EC | gene rule | PMID
Guanosine transport via diffusion (extracellular to periplasm) | Guanosine [extracellular space] <-> Guanosine [periplasm] | several | - | EcDH1_3366 or EcDH1_2714 or EcDH1_2269 or EcDH1_1443 | -
Mercury (Hg+2) transport via diffusion (extracellular to periplasm) | Mercury charged 2 [extracellular space] <-> Mercury charged 2 [periplasm] | several | - | EcDH1_3366 or EcDH1_2714 or EcDH1_2269 or EcDH1_1443 | -
L-histidine transport via diffusion (extracellular to periplasm) | L-Histidine [extracellular space] <-> L-Histidine [periplasm] | several | - | EcDH1_3366 or EcDH1_2714 or EcDH1_2269 or EcDH1_1443 | -
L-idonate transport via diffusion (extracellular to periplasm) | L-Idonate [extracellular space] <-> L-Idonate [periplasm] | several | - | EcDH1_3366 or EcDH1_2714 or EcDH1_2269 or EcDH1_1443 | -
L-homoserine transport via diffusion (extracellular to periplasm) | L-Homoserine [extracellular space] <-> L-Homoserine [periplasm] | several | - | EcDH1_3366 or EcDH1_2714 or EcDH1_2269 or EcDH1_1443 | -
L-isoleucine transport via diffusion (extracellular to periplasm) | L-Isoleucine [extracellular space] <-> L-Isoleucine [periplasm] | several | - | EcDH1_3366 or EcDH1_2714 or EcDH1_2269 or EcDH1_1443 | -
3-(3-hydroxyphenyl)propionate transport via diffusion (extracellular to periplasm) | 3-(3-hydroxy-phenyl)propionate [extracellular space] <-> 3-(3-hydroxy-phenyl)propionate [periplasm] | several | - | EcDH1_2714 or EcDH1_2269 or EcDH1_1443 or EcDH1_3366 | -
IMP transport via diffusion (extracellular to periplasm) | IMP [extracellular space] <-> IMP [periplasm] | several | - | EcDH1_3366 or EcDH1_2714 or EcDH1_2269 or EcDH1_1443 | -
Indole transport via diffusion (extracellular to periplasm) | Indole [extracellular space] <-> Indole [periplasm] | several | - | EcDH1_3366 or EcDH1_2714 or EcDH1_2269 or EcDH1_1443 | -
Inositol transport via diffusion (extracellular to periplasm) | Myo-Inositol [extracellular space] <-> Myo-Inositol [periplasm] | several | - | EcDH1_3366 or EcDH1_2714 or EcDH1_2269 or EcDH1_1443 | -
Glycero-3-phosphocholine transport via diffusion (extracellular to periplasm) | Sn-Glycero-3-phosphocholine [extracellular space] <-> Sn-Glycero-3-phosphocholine [periplasm] | several | - | EcDH1_3366 or EcDH1_2714 or EcDH1_2269 or EcDH1_1443 | -
Hexanoate transport via diffusion (extracellular to periplasm) | Hexanoate (n-C6:0) [extracellular space] <-> Hexanoate (n-C6:0) [periplasm] | several | - | EcDH1_1443 or EcDH1_3366 or EcDH1_2714 or EcDH1_2269 | -
Hypoxanthine transport via diffusion (extracellular to periplasm) | Hypoxanthine [extracellular space] <-> Hypoxanthine [periplasm] | several | - | EcDH1_3366 or EcDH1_2714 or EcDH1_2269 or EcDH1_1443 | -
Isethionate transport via diffusion (extracellular to periplasm) | Isethionic acid [extracellular space] <-> Isethionic acid [periplasm] | several | - | EcDH1_3366 or EcDH1_2714 or EcDH1_2269 or EcDH1_1443 | -
Proton transport via diffusion (extracellular to periplasm) | H+ [extracellular space] <-> H+ [periplasm] | several | - | EcDH1_2714 or EcDH1_2269 or EcDH1_1443 or EcDH1_3366 | -
Glycero-3-phosphoethanolamine transport via diffusion (extracellular to periplasm) | Sn-Glycero-3-phosphoethanolamine [extracellular space] <-> Sn-Glycero-3-phosphoethanolamine [periplasm] | several | - | EcDH1_2714 or EcDH1_2269 or EcDH1_1443 or EcDH1_3366 | -
Potassium transport via diffusion (extracellular to periplasm) | Potassium [extracellular space] <-> Potassium [periplasm] | several | - | EcDH1_3366 or EcDH1_2714 or EcDH1_2269 or EcDH1_1443 | -
Glycerophoglycerol transport via diffusion (extracellular to periplasm) | Glycerophosphoglycerol [extracellular space] <-> Glycerophosphoglycerol [periplasm] | several | - | EcDH1_3366 or EcDH1_2714 or EcDH1_2269 or EcDH1_1443 | -
L-lactate transport via diffusion (extracellular to periplasm) | L-Lactate [extracellular space] <-> L-Lactate [periplasm] | several | - | EcDH1_2714 or EcDH1_2269 or EcDH1_1443 or EcDH1_3366 | -
Glycero-3-phospho-1-inositol transport via diffusion (extracellular to periplasm) | Sn-Glycero-3-phospho-1-inositol [extracellular space] <-> Sn-Glycero-3-phospho-1-inositol [periplasm] | several | - | EcDH1_3366 or EcDH1_2714 or EcDH1_2269 or EcDH1_1443 | -
L-alanyl-D-glutamate transport via diffusion (extracellular to periplasm) | L-alanine-D-glutamate [extracellular space] <-> L-alanine-D-glutamate [periplasm] | several | - | EcDH1_1443 or EcDH1_2269 or EcDH1_3366 or EcDH1_2714 | -
L-alanyl-L-glutamate transport via diffusion (extracellular to periplasm) | L-alanine-L-glutamate [extracellular space] <-> L-alanine-L-glutamate [periplasm] | several | - | EcDH1_1443 or EcDH1_2269 or EcDH1_3366 or EcDH1_2714 | -
Glycerophosphserine transport via diffusion (extracellular to periplasm) | Glycerophosphoserine [extracellular space] <-> Glycerophosphoserine [periplasm] | several | - | EcDH1_3366 or EcDH1_2714 or EcDH1_2269 or EcDH1_1443 | -
Lactose transport via diffusion (extracellular to periplasm) | Lactose [extracellular space] <-> Lactose [periplasm] | several | - | EcDH1_3366 or EcDH1_2714 or EcDH1_2269 or EcDH1_1443 | -
L-leucine transport via diffusion (extracellular to periplasm) | L-Leucine [extracellular space] <-> L-Leucine [periplasm] | several | - | EcDH1_3366 or EcDH1_2714 or EcDH1_2269 or EcDH1_1443 | -
Lipoate transport via diffusion (extracellular to periplasm) | Lipoate [extracellular space] <-> Lipoate [periplasm] | several | - | EcDH1_2269 or EcDH1_1443 or EcDH1_2714 or EcDH1_3366 | -
L-lysine transport via diffusion (extracellular to periplasm) | L-Lysine [extracellular space] <-> L-Lysine [periplasm] | several | - | EcDH1_3366 or EcDH1_2714 or EcDH1_2269 or EcDH1_1443 | -
L-Lyxose transport via diffusion (extracellular to periplasm) | L-Lyxose [extracellular space] <-> L-Lyxose [periplasm] | several | - | EcDH1_3366 or EcDH1_2714 or EcDH1_2269 or EcDH1_1443 | -
D-Malate transport via diffusion (extracellular to periplasm) | D-Malate [extracellular space] <-> D-Malate [periplasm] | several | - | EcDH1_1443 or EcDH1_2269 or EcDH1_3366 or EcDH1_2714 | -
Methanol transport via diffusion (extracellular to periplasm) | Methanol [extracellular space] <-> Methanol [periplasm] | several | - | EcDH1_2269 or EcDH1_2714 or EcDH1_1443 or EcDH1_3366 | -
D-methionine transport via diffusion (extracellular to periplasm) | D-Methionine [extracellular space] <-> D-Methionine [periplasm] | several | - | EcDH1_3366 or EcDH1_2714 or EcDH1_2269 or EcDH1_1443 | -
Mannitol transport via diffusion (extracellular to periplasm) | D-Mannitol [extracellular space] <-> D-Mannitol [periplasm] | several | - | EcDH1_3366 or EcDH1_2714 or EcDH1_2269 or EcDH1_1443 | -
Manganese (Mn+2) transport via diffusion (extracellular to periplasm) | Manganese [extracellular space] <-> Manganese [periplasm] | several | - | EcDH1_3366 or EcDH1_2714 or EcDH1_2269 or EcDH1_1443 | -
L-methionine S-oxide diffusion (extracellular) | L-Methionine Sulfoxide [extracellular space] <-> L-Methionine Sulfoxide [periplasm] | several | - | EcDH1_3366 or EcDH1_2714 or EcDH1_2269 or EcDH1_1443 | -
L-methionine R-oxide diffusion (extracellular) | L-methionine-R-sulfoxide [extracellular space] <-> L-methionine-R-sulfoxide [periplasm] | several | - | EcDH1_3366 or EcDH1_2714 or EcDH1_2269 or EcDH1_1443 | -
Molybdate transport via diffusion (extracellular to periplasm) | Molybdate [extracellular space] <-> Molybdate [periplasm] | several | - | EcDH1_3366 or EcDH1_2714 or EcDH1_2269 or EcDH1_1443 | -
L-methionine transport via diffusion (extracellular to periplasm) | L-Methionine [extracellular space] <-> L-Methionine [periplasm] | several | - | EcDH1_3366 or EcDH1_2714 or EcDH1_2269 or EcDH1_1443 | -
Magnesium (Mg+2) transport via diffusion (extracellular to periplasm) | Magnesium [extracellular space] <-> Magnesium [periplasm] | several | - | EcDH1_3366 or EcDH1_2714 or EcDH1_2269 or EcDH1_1443 | -
Minocycline transport via diffusion (extracellular to periplasm) | Minocycline [extracellular space] <-> Minocycline [periplasm] | several | - | EcDH1_2269 or EcDH1_1443 or EcDH1_2714 or EcDH1_3366 | -
Methanesulfonate transport via diffusion (extracellular to periplasm) | Methanesulfonate [extracellular space] <-> Methanesulfonate [periplasm] | several | - | EcDH1_3366 or EcDH1_2714 or EcDH1_2269 or EcDH1_1443 | -
Nitrious oxide transport via diffusion (extracellular to periplasm) | Nitrous oxide [extracellular space] <-> Nitrous oxide [periplasm] | several | - | EcDH1_3366 or EcDH1_2714 or EcDH1_2269 or EcDH1_1443 | -
Nicotinic acid transport via diffusion (extracellular to periplasm) | Nicotinate [extracellular space] <-> Nicotinate [periplasm] | several | - | EcDH1_3366 or EcDH1_2714 or EcDH1_2269 or EcDH1_1443 | -
S-methyl-L-methionine transport via diffusion (extracellular to periplasm) | S-Methyl-L-methionine [extracellular space] <-> S-Methyl-L-methionine [periplasm] | several | - | EcDH1_3366 or EcDH1_2714 or EcDH1_2269 or EcDH1_1443 | -
Malate transport via diffusion (extracellular to periplasm) | L-Malate [extracellular space] <-> L-Malate [periplasm] | several | - | EcDH1_3366 or EcDH1_2714 or EcDH1_2269 or EcDH1_1443 | -
Sodium transport via diffusion (extracellular to periplasm) | Sodium [extracellular space] <-> Sodium [periplasm] | several | - | EcDH1_3366 or EcDH1_2714 or EcDH1_2269 or EcDH1_1443 | -
Ammonia transport via diffusion (extracellular to periplasm) | Ammonium [extracellular space] <-> Ammonium [periplasm] | several | - | EcDH1_3366 or EcDH1_2714 or EcDH1_2269 or EcDH1_1443 | -
Mannose 6-phosphate transport via diffusion (extracellular to periplasm) | D-Mannose 6-phosphate [extracellular space] <-> D-Mannose 6-phosphate [periplasm] | several | - | EcDH1_3366 or EcDH1_2714 or EcDH1_2269 or EcDH1_1443 | -
Nickel transport via diffusion (extracellular to periplasm) | Nickel [extracellular space] <-> Nickel [periplasm] | several | - | EcDH1_3366 or EcDH1_2714 or EcDH1_2269 or EcDH1_1443 | -
NMN transport via diffusion (extracellular to periplasm) | NMN [extracellular space] <-> NMN [periplasm] | several | - | EcDH1_3366 or EcDH1_2714 or EcDH1_2269 or EcDH1_1443 | -
2-O-alpha-mannosyl-D-glycerate transport via diffusion (extracellular to periplasm) | 2(alpha-D-Mannosyl)-D-glycerate [extracellular space] <-> 2(alpha-D-Mannosyl)-D-glycerate [periplasm] | several | - | EcDH1_3366 or EcDH1_2714 or EcDH1_2269 or EcDH1_1443 | -
Nitrite transport via diffusion (extracellular to periplasm) | Nitrite [extracellular space] <-> Nitrite [periplasm] | several | - | EcDH1_3366 or EcDH1_2714 or EcDH1_2269 or EcDH1_1443 | -
Nitrate transport via diffusion (extracellular to periplasm) | Nitrate [extracellular space] <-> Nitrate [periplasm] | several | - | EcDH1_2269 or EcDH1_3366 or EcDH1_2714 or EcDH1_1443 | -
D-mannose transport via diffusion (extracellular to periplasm) | D-Mannose [extracellular space] <-> D-Mannose [periplasm] | several | - | EcDH1_3366 or EcDH1_2714 or EcDH1_2269 or EcDH1_1443 | -
Nitric oxide transport via diffusion (extracellular to periplasm) | Nitric oxide [extracellular space] <-> Nitric oxide [periplasm] | several | - | EcDH1_3366 or EcDH1_2714 or EcDH1_2269 or EcDH1_1443 | -
Superoxide anion transport via diffusion (extracellular to periplasm) | Superoxide anion [extracellular space] <-> Superoxide anion [periplasm] | several | - | EcDH1_2269 or EcDH1_1443 or EcDH1_3366 or EcDH1_2714 | -
Oxygen transport via diffusion (extracellular to periplasm) | O2 [extracellular space] <-> O2 [periplasm] | several | - | EcDH1_3366 or EcDH1_2714 or EcDH1_2269 or EcDH1_1443 | -
Octanoate transport via diffusion (extracellular to periplasm) | Octanoate (n-C8:0) [extracellular space] <-> Octanoate (n-C8:0) [periplasm] | several | - | EcDH1_3366 or EcDH1_2714 or EcDH1_2269 or EcDH1_1443 | -
Ornithine transport via diffusion (extracellular to periplasm) | Ornithine [extracellular space] <-> Ornithine [periplasm] | several | - | EcDH1_3366 or EcDH1_2714 or EcDH1_2269 or EcDH1_1443 | -
Orotate transport via diffusion (extracellular to periplasm) | Orotate [extracellular space] <-> Orotate [periplasm] | several | - | EcDH1_1443 or EcDH1_2269 or EcDH1_2714 or EcDH1_3366 | -
Phenethylamine transport via diffusion (extracellular to periplasm) | Phenethylamine [extracellular space] <-> Phenethylamine [periplasm] | several | - | EcDH1_3366 or EcDH1_2714 or EcDH1_2269 or EcDH1_1443 | -
Phenethylacetaldehyde transport via diffusion (extracellular to periplasm) | Phenylacetaldehyde [extracellular space] <-> Phenylacetaldehyde [periplasm] | several | - | EcDH1_3366 or EcDH1_2714 or EcDH1_2269 or EcDH1_1443 | -
L-phenylalanine transport via diffusion (extracellular to periplasm) | L-Phenylalanine [extracellular space] <-> L-Phenylalanine [periplasm] | several | - | EcDH1_3366 or EcDH1_2714 or EcDH1_2269 or EcDH1_1443 | -
Phosphate transport via diffusion (extracellular to periplasm) | Phosphate [extracellular space] <-> Phosphate [periplasm] | several | - | EcDH1_3366 or EcDH1_2714 or EcDH1_2269 or EcDH1_1443 | -
Melibiose transport via diffusion (extracellular to periplasm) | Melibiose [extracellular space] <-> Melibiose [periplasm] | several | - | EcDH1_3366 or EcDH1_2714 or EcDH1_2269 or EcDH1_1443 | -
Pantothenate transport via diffusion (extracellular to periplasm) | (R)-Pantothenate [extracellular space] <-> (R)-Pantothenate [periplasm] | several | - | EcDH1_3366 or EcDH1_2714 or EcDH1_2269 or EcDH1_1443 | -
Propanal transport via diffusion (extracellular to periplasm) | Propanal [extracellular space] <-> Propanal [periplasm] | several | - | EcDH1_3366 or EcDH1_2714 or EcDH1_2269 or EcDH1_1443 | -
Propionate transport via diffusion | Propionate (n-C3:0) [extracellular space] <-> Propionate (n-C3:0) [periplasm] | several | - | EcDH1_2269 or EcDH1_2714 or EcDH1_1443 or EcDH1_3366 | -
Pyridoxine transport via diffusion (extracellular) | Pyridoxine [extracellular space] <-> Pyridoxine [periplasm] | several | - | EcDH1_1443 or EcDH1_2714 or EcDH1_2269 or EcDH1_3366 | -
Pyridoxal transport via diffusion (extracellular) | Pyridoxal [extracellular space] <-> Pyridoxal [periplasm] | several | - | EcDH1_1443 or EcDH1_2714 or EcDH1_2269 or EcDH1_3366 | -
Pyruvate transport via diffusion (extracellular to periplasm) | Pyruvate [extracellular space] <-> Pyruvate [periplasm] | several | - | EcDH1_3366 or EcDH1_2714 or EcDH1_2269 or EcDH1_1443 | -
Quinate transport via diffusion (extracellular to periplasm) | Quinate [extracellular space] <-> Quinate [periplasm] | several | - | EcDH1_1443 or EcDH1_2269 or EcDH1_3366 or EcDH1_2714 | -
3-phenylpropionate transport via diffusion (extracellular to periplasm) | Phenylpropanoate [extracellular space] <-> Phenylpropanoate [periplasm] | several | - | EcDH1_3366 or EcDH1_2714 or EcDH1_2269 or EcDH1_1443 | -
L-Prolinylglycine transport via diffusion (extracellular to periplasm) | L-Prolinylglycine [extracellular space] <-> L-Prolinylglycine [periplasm] | several | - | EcDH1_3366 or EcDH1_2714 or EcDH1_2269 or EcDH1_1443 | -
Phosphonate transport via diffusion (extracellular to periplasm) | Phosphonate [extracellular space] <-> Phosphonate [periplasm] | several | - | EcDH1_3366 or EcDH1_2714 or EcDH1_2269 or EcDH1_1443 | -
Ribose 5-phosphate transport via diffusion (extracellular to periplasm) | Alpha-D-Ribose 5-phosphate [extracellular space] <-> Alpha-D-Ribose 5-phosphate [periplasm] | several | - | EcDH1_3366 or EcDH1_2714 or EcDH1_2269 or EcDH1_1443 | -
Ribose transport via diffusion (extracellular to periplasm) | D-Ribose [extracellular space] <-> D-Ribose [periplasm] | several | - | EcDH1_3366 or EcDH1_2714 or EcDH1_2269 or EcDH1_1443 | -
L-rhamnose transport via diffusion (extracellular to periplasm) | L-Rhamnose [extracellular space] <-> L-Rhamnose [periplasm] | several | - | EcDH1_1443 or EcDH1_3366 or EcDH1_2714 or EcDH1_2269 | -
L-proline transport via diffusion (extracellular to periplasm) | L-Proline [extracellular space] <-> L-Proline [periplasm] | several | - | EcDH1_2269 or EcDH1_1443 or EcDH1_3366 or EcDH1_2714 | -
D-sorbitol transport via diffusion (extracellular to periplasm) | D-Sorbitol [extracellular space] <-> D-Sorbitol [periplasm] | several | - | EcDH1_3366 or EcDH1_2714 or EcDH1_2269 or EcDH1_1443 | -
L-serine transport via diffusion (extracellular to periplasm) | L-Serine [extracellular space] <-> L-Serine [periplasm] | several | - | EcDH1_3366 or EcDH1_2714 or EcDH1_2269 or EcDH1_1443 | -
Selenate transport via diffusion (extracellular to periplasm) | Selenate [extracellular space] <-> Selenate [periplasm] | several | - | EcDH1_2269 or EcDH1_2714 or EcDH1_1443 or EcDH1_3366 | -
Psicoselysine transporter via diffusion (extracellular) | Psicoselysine [extracellular space] <-> Psicoselysine [periplasm] | several | - | EcDH1_1443 or EcDH1_2269 or EcDH1_3366 or EcDH1_2714 | -
Shikimate transport via diffusion (extracellular to periplasm) | Shikimate [extracellular space] <-> Shikimate [periplasm] | several | - | EcDH1_3366 or EcDH1_2714 or EcDH1_2269 or EcDH1_1443 | -
Selenite transport via diffusion (extracellular to periplasm) | Selenite [extracellular space] <-> Selenite [periplasm] | several | - | EcDH1_2269 or EcDH1_2714 or EcDH1_1443 or EcDH1_3366 | -
SO2 transport via diffusion (extracellular to periplasm) | Sulfur dioxide [extracellular space] <-> Sulfur dioxide [periplasm] | several | - | EcDH1_3366 or EcDH1_2714 or EcDH1_2269 or EcDH1_1443 | -
Sulfite transport via diffusion (extracellular to periplasm) | Sulfite [extracellular space] <-> Sulfite [periplasm] | several | - | EcDH1_3366 or EcDH1_2714 or EcDH1_2269 or EcDH1_1443 | -
Sulfate transport via diffusion (extracellular to periplasm) | Sulfate [extracellular space] <-> Sulfate [periplasm] | several | - | EcDH1_3366 or EcDH1_2714 or EcDH1_2269 or EcDH1_1443 | -
D-tartrate transport via diffusion (extracellular to periplasm) | D-tartrate [extracellular space] <-> D-tartrate [periplasm] | several | - | EcDH1_2269 or EcDH1_1443 or EcDH1_3366 or EcDH1_2714 | -
Tartrate transport via diffusion (extracellular to periplasm) | L-tartrate [extracellular space] <-> L-tartrate [periplasm] | several | - | EcDH1_3366 or EcDH1_2714 or EcDH1_2269 or EcDH1_1443 | -
Taurine transport via diffusion (extracellular to periplasm) | Taurine [extracellular space] <-> Taurine [periplasm] | several | - | EcDH1_3366 or EcDH1_2714 or EcDH1_2269 or EcDH1_1443 | -
Thiocyanate transport via diffusion (extracellular to periplasm) | Thiocyanate [extracellular space] <-> Thiocyanate [periplasm] | several | - | EcDH1_3366 or EcDH1_2714 or EcDH1_2269 or EcDH1_1443 | -
Spermidine transport via diffusion (extracellular to periplasm) | Spermidine [extracellular space] <-> Spermidine [periplasm] | several | - | EcDH1_3366 or EcDH1_2714 or EcDH1_2269 or EcDH1_1443 | -
Succinate transport via diffusion (extracellular to periplasm) | Succinate [extracellular space] <-> Succinate [periplasm] | several | - | EcDH1_3366 or EcDH1_2714 or EcDH1_2269 or EcDH1_1443 | -
Sucrose transport transport via diffusion (extracellular to periplasm) | Sucrose [extracellular space] <-> Sucrose [periplasm] | several | - | EcDH1_3366 or EcDH1_2714 or EcDH1_2269 or EcDH1_1443 | -
Thymidine transport via diffusion (extracellular to periplasm) | Thymidine [extracellular space] <-> Thymidine [periplasm] | several | - | EcDH1_3366 or EcDH1_2714 or EcDH1_2269 or EcDH1_1443 | -
Thiamine transport via diffusion (extracellular to periplasm) | Thiamin [extracellular space] <-> Thiamin [periplasm] | several | - | EcDH1_3366 or EcDH1_2714 or EcDH1_2269 or EcDH1_1443 | -
Sulfoaceate transport via diffusion (extracellular to periplasm) | Sulfoacetate [extracellular space] <-> Sulfoacetate [periplasm] | several | - | EcDH1_2269 or EcDH1_1443 or EcDH1_3366 or EcDH1_2714 | -
Phospho-L-threonine transport via diffusion (extracellular to periplasm) | L-Threonine O-3-phosphate [extracellular space] <-> L-Threonine O-3-phosphate [periplasm] | several | - | EcDH1_3366 or EcDH1_2714 or EcDH1_2269 or EcDH1_1443 | -
Trimethylamine N-oxide transport via diffusion (extracellular to periplasm) | Trimethylamine N-oxide [extracellular space] <-> Trimethylamine N-oxide [periplasm] | several | - | EcDH1_3366 or EcDH1_2714 or EcDH1_2269 or EcDH1_1443 | -
Trimethylamine transport via diffusion (extracellular to periplasm) | Trimethylamine [extracellular space] <-> Trimethylamine [periplasm] | several | - | EcDH1_3366 or EcDH1_2714 or EcDH1_2269 or EcDH1_1443 | -
Phospho-L-serine transport via diffusion (extracellular to periplasm) | O-Phospho-L-serine [extracellular space] <-> O-Phospho-L-serine [periplasm] | several | - | EcDH1_3366 or EcDH1_2714 or EcDH1_2269 or EcDH1_1443 | -
L-threonine transport via diffusion (extracellular to periplasm) | L-Threonine [extracellular space] <-> L-Threonine [periplasm] | several | - | EcDH1_3366 or EcDH1_2714 or EcDH1_2269 or EcDH1_1443 | -
Thymine transport via diffusion (extracellular to periplasm) | Thymine [extracellular space] <-> Thymine [periplasm] | several | - | EcDH1_2714 or EcDH1_2269 or EcDH1_1443 or EcDH1_3366 | -
Trehalose transport via diffusion (extracellular to periplasm) | Trehalose [extracellular space] <-> Trehalose [periplasm] | several | - | EcDH1_3366 or EcDH1_2714 or EcDH1_2269 or EcDH1_1443 | -
UDP-N-acetyl-D-glucosamine transport via diffusion (extracellular to periplasm) | UDP-N-acetyl-D-glucosamine [extracellular space] <-> UDP-N-acetyl-D-glucosamine [periplasm] | several | - | EcDH1_3366 or EcDH1_2714 or EcDH1_2269 or EcDH1_1443 | -
L-tryptophan transport via diffusion (extracellular to periplasm) | L-Tryptophan [extracellular space] <-> L-Tryptophan [periplasm] | several | - | EcDH1_3366 or EcDH1_2714 or EcDH1_2269 or EcDH1_1443 | -
Thiosulfate transport via diffusion (extracellular to periplasm) | Thiosulfate [extracellular space] <-> Thiosulfate [periplasm] | several | - | EcDH1_3366 or EcDH1_2714 or EcDH1_2269 or EcDH1_1443 | -
Tetracycline transport via diffusion (extracellular to periplasm) | Tetracycline [extracellular space] <-> Tetracycline [periplasm] | several | - | EcDH1_2269 or EcDH1_1443 or EcDH1_2714 or EcDH1_3366 | -
Tungstate transport via diffusion (extracellular to periplasm) | Tungstate [extracellular space] <-> Tungstate [periplasm] | several | - | EcDH1_1443 or EcDH1_2269 or EcDH1_3366 or EcDH1_2714 | -
Tyramine transport via diffusion (extracellular to periplasm) | Tyramine [extracellular space] <-> Tyramine [periplasm] | several | - | EcDH1_3366 or EcDH1_2714 or EcDH1_2269 or EcDH1_1443 | -
UDP-N-acetyl-D-galactosamine transport via diffusion (extracellular to periplasm) | UDP-N-acetyl-D-galactosamine [extracellular space] <-> UDP-N-acetyl-D-galactosamine [periplasm] | several | - | EcDH1_3366 or EcDH1_2714 or EcDH1_2269 or EcDH1_1443 | -
Phopho-L-tyrosine transport via diffusion (extracellular to periplasm) | Phosphotyrosine [extracellular space] <-> Phosphotyrosine [periplasm] | several | - | EcDH1_1443 or EcDH1_3366 or EcDH1_2714 or EcDH1_2269 | -
UDPgalactose transport via diffusion (extracellular to periplasm) | UDPgalactose [extracellular space] <-> UDPgalactose [periplasm] | several | - | EcDH1_3366 or EcDH1_2714 or EcDH1_2269 or EcDH1_1443 | -
UDP-D-glucuronate transport via diffusion (extracellular to periplasm) | UDP-D-glucuronate [extracellular space] <-> UDP-D-glucuronate [periplasm] | several | - | EcDH1_3366 or EcDH1_2714 or EcDH1_2269 or EcDH1_1443 | -
L-tyrosine transport via diffusion (extracellular to periplasm) | L-Tyrosine [extracellular space] <-> L-Tyrosine [periplasm] | several | - | EcDH1_3366 or EcDH1_2714 or EcDH1_2269 or EcDH1_1443 | -
UDPglucose transport via diffusion (extracellular to periplasm) | UDPglucose [extracellular space] <-> UDPglucose [periplasm] | several | - | EcDH1_3366 or EcDH1_2714 or EcDH1_2269 or EcDH1_1443 | -
L-valine transport via diffusion (extracellular to periplasm) | L-Valine [extracellular space] <-> L-Valine [periplasm] | several | - | EcDH1_3366 or EcDH1_2714 or EcDH1_2269 or EcDH1_1443 | -
UMP transport via diffusion (extracellular to periplasm) | UMP [extracellular space] <-> UMP [periplasm] | several | - | EcDH1_2714 or EcDH1_2269 or EcDH1_1443 or EcDH1_3366 | -
Xanthine transport via diffusion (extracellular to periplasm) | Xanthine [extracellular space] <-> Xanthine [periplasm] | several | - | EcDH1_3366 or EcDH1_2714 or EcDH1_2269 or EcDH1_1443 | -
XMP transport via diffusion (extracellular to periplasm) | Xanthosine 5'-phosphate [extracellular space] <-> Xanthosine 5'-phosphate [periplasm] | several | - | EcDH1_3366 or EcDH1_2714 or EcDH1_2269 or EcDH1_1443 | -
Uracil transport via diffusion (extracellular to periplasm) | Uracil [extracellular space] <-> Uracil [periplasm] | several | - | EcDH1_3366 or EcDH1_2714 or EcDH1_2269 or EcDH1_1443 | -
Xanthosine transport via diffusion (extracellular to periplasm) | Xanthosine [extracellular space] <-> Xanthosine [periplasm] | several | - | EcDH1_3366 or EcDH1_2714 or EcDH1_2269 or EcDH1_1443 | -
Urea transport via diffusion (extracellular to periplasm) | Urea [extracellular space] <-> Urea [periplasm] | several | - | EcDH1_3366 or EcDH1_2714 or EcDH1_2269 or EcDH1_1443 | -
L-xylulose transport via diffusion (extracellular to periplasm) | L-Xylulose [extracellular space] <-> L-Xylulose [periplasm] | several | - | EcDH1_3366 or EcDH1_2714 or EcDH1_2269 or EcDH1_1443 | -
D-xylose transport via diffusion (extracellular to periplasm) | D-Xylose [extracellular space] <-> D-Xylose [periplasm] | several | - | EcDH1_3366 or EcDH1_2714 or EcDH1_2269 or EcDH1_1443 | -
Zinc (Zn+2) transport via diffusion (extracellular to periplasm) | Zinc [extracellular space] <-> Zinc [periplasm] | several | - | EcDH1_3366 or EcDH1_2714 or EcDH1_2269 or EcDH1_1443 | -
Deoxyribose transport via diffusion extracellular to periplasm | Deoxyribose [extracellular space] <-> Deoxyribose [periplasm] | several | - | EcDH1_3366 or EcDH1_2269 or EcDH1_1443 | -
Salmochelin SX via diffusion extracellular to periplasm | Salmochelin-SX [extracellular space] <-> Salmochelin-SX [periplasm] | several | - | EcDH1_3366 or EcDH1_2269 or EcDH1_1443 | -
Putrescine transport via diffusion (extracellular to periplasm) | Putrescine [extracellular space] <-> Putrescine [periplasm] | several | - | EcDH1_3366 or EcDH1_2714 or EcDH1_2269 or EcDH1_1443 | -
3 Phospho D glycerate transport via diffusion extracellular to periplasm | 3-Phospho-D-glycerate [extracellular space] <-> 3-Phospho-D-glycerate [periplasm] | several | - | EcDH1_3366 or EcDH1_2269 or EcDH1_1443 | -
Citrate transport via diffusion extracellular to periplasm | Isocitrate [extracellular space] <-> Isocitrate [periplasm] | several | - | EcDH1_3366 or EcDH1_2269 or EcDH1_1443 | -
Pyridoxamine transport via diffusion (extracellular) | Pyridoxamine [extracellular space] <-> Pyridoxamine [periplasm] | several | - | EcDH1_1443 or EcDH1_2714 or EcDH1_2269 or EcDH1_3366 | -
L cystine transport via diffusion extracellular to periplasm | L Cystine [extracellular space] <-> L Cystine [periplasm] | several | - | EcDH1_3366 or EcDH1_2269 or EcDH1_1443 | -
AEP transport via diffusion extracellular to periplasm | 2-Aminoethylphosphonate [extracellular space] <-> 2-Aminoethylphosphonate [periplasm] | several | - | EcDH1_3366 or EcDH1_2269 or EcDH1_1443 | -
Oxaloacetate transport via diffusion extracellular to periplasm | Oxaloacetate [extracellular space] <-> Oxaloacetate [periplasm] | several | 5.3.2.2 | EcDH1_2269 or EcDH1_3366 or EcDH1_1443 | -
Salicin transport transport via diffusion extracellular to periplasm | Salicin [extracellular space] <-> Salicin [periplasm] | several | - | EcDH1_3366 or EcDH1_2714 or EcDH1_2269 or EcDH1_1443 | -
Tetrathionate transport via diffusion extracellular to periplasm | Tetrathionate [extracellular space] <-> Tetrathionate [periplasm] | several | - | EcDH1_3366 or EcDH1_2269 or EcDH1_1443 | -
D Tagatose transport via diffusion extracellular to periplasm | D-Tagatose [extracellular space] <-> D-Tagatose [periplasm] | several | - | EcDH1_3366 or EcDH1_2269 or EcDH1_1443 | -
Cisaconitat transport via diffusion extracellular to periplasm | Cis-Aconitate [extracellular space] <-> Cis-Aconitate [periplasm] | several | - | EcDH1_3366 or EcDH1_2269 or EcDH1_1443 | -
Aminoimidazole riboside transport via diffusion extracellular to periplasm | Aminoimidazole-riboside [extracellular space] <-> Aminoimidazole-riboside [periplasm] | several | - | EcDH1_3366 or EcDH1_2269 or EcDH1_1443 | -
Raffinose transport transport via diffusion extracellular to periplasm | Raffinose [extracellular space] <-> Raffinose [periplasm] | several | - | EcDH1_3366 or EcDH1_2714 or EcDH1_2269 or EcDH1_1443 | -
D Glycerate 2 phosphate transport via diffusion extracellular to periplasm | D-Glycerate 2-phosphate [extracellular space] <-> D-Glycerate 2-phosphate [periplasm] | several | - | EcDH1_3366 or EcDH1_2269 or EcDH1_1443 | -
Formamide transport via diffusion extracellular to periplasm | Formamide [extracellular space] <-> Formamide [periplasm] | several | - | EcDH1_3366 or EcDH1_2269 or EcDH1_1443 | -
Cellobiose transport transport via diffusion extracellular to periplasm | Cellobiose [extracellular space] <-> Cellobiose [periplasm] | several | - | EcDH1_3366 or EcDH1_2714 or EcDH1_2269 or EcDH1_1443 | -
3 hydroxyphenylacetic acid transport via diffusion extracellular to periplasm | 3 Hydroxyphenylacetic acid [extracellular space] <-> 3 Hydroxyphenylacetic acid [periplasm] | several | - | EcDH1_3366 or EcDH1_2714 or EcDH1_2269 or EcDH1_1443 | -
D Galactosamine transport transport via diffusion extracellular to periplasm | D Galactosamine [extracellular space] <-> D Galactosamine [periplasm] | several | - | EcDH1_3366 or EcDH1_2714 or EcDH1_2269 or EcDH1_1443 | -

Subsystem: Transport, Outer Membrane Porin